EC 2.3.1.60: gentamicin 3-N-acetyltransferase

Other names: aminoglycoside acetyltransferase AAC(3)-1; gentamycin acetyltransferase I
Class: Transferases (EC 2.-.-.-) > Acyltransferases (EC 2.3.-.-) > Transferring groups other than amino-acyl groups (EC 2.3.1.-)
Reaction catalysed:
- gentamicin C + acetyl-CoA = N(3)-acetylgentamycin C + CoA + H(+)
Rhea reactions: gentamicin C + acetyl-CoA = N(3)-acetylgentamycin C + CoA + H(+) (RHEA:14441)
Comments:
- Also acetylates sisomicin.

Swiss-Prot proteins (1 in 1 organisms):
- Pseudomonas aeruginosa: aacC1 (P23181)
